Fatty acid biosynthesis in Polynucleobacter asymbioticus (strain DSM 18221 / CIP 109841 / QLW-P1DMWA-1) (Polynucleobacter necessarius subsp. asymbioticus)

Class: Lipid metabolism

Member: Beta-ketoacyl-[acyl-carrier-protein] synthase III, gene fabH (Pnuc_0398), UniProt A4SVV4, EC 2.3.1.180
  malonyl-[ACP] + acetyl-CoA + H(+) = 3-oxobutanoyl-[ACP] + CO2 + CoA [RHEA:12080]
  Location: Cytoplasm
  Function: Catalyzes the condensation reaction of fatty acid synthesis by the addition to an acyl acceptor of two carbons from malonyl-ACP. Catalyzes the first condensation reaction which initiates fatty acid synthesis and may therefore play a role in governing the total rate of fatty acid production. Possesses both acetoacetyl-ACP synthase and acetyl transacylase activities. Its substrate specificity determines the biosynthesis of branched-chain and/or straight-chain of fatty acids.
  Evidence for the pathway: by sequence model
